Expression dynamics and interaction of 54 intracellular signaling cascade-associated genes during rat liver regeneration (LR)
Possible regulation of genes associated with intracellular signaling cascade in rat liver regeneration. Cun-Shuan Xu, et al. Scand J Gastroenterol. 2009 Apr;44(1):462-470. PMC2657316, F3

Expression dynamics and interaction of 54 intracellular signaling cascade-associated genes during rat liver regeneration (LR). The interactions of intracellular signaling cascade-associated genes were assayed by pathway studio 5.0 software. Red, green, gray and white shapes denote the up-regulated, the down-regulated, the up/down-regulated and the meaninglessly expressed genes, respectively. A. The interactions of 54 genes with closer relationships. B. Expression changes at each phase during LR.

Text mining of the figure suggests these Homo sapiens genes: B3GNT2, A1BG, SMOX, PAOX, RARA, ESR1, ESR2, EMD, GCY, NEUROD1, TUBB4B, UBXN11, EEF1B2P2, BHLHE22
